Curated chemical-gene interactions, Comparative Toxicogenomics Database (part 1 of 3)
Organism: Mus musculus

The compound affects the expression of mRNA:
- A2m, Abcd1, Acod1, Acot7, Acot9, Actb, Actg2, Acvr2b, Adam12, Adipoq, Alas2, Aldh1a1, Aldh1a2, Alox12e, Alox15, Ampd3, Ang, Ank, Araf, Arfgap2, Arg1, Arl4c, Arpc4, Atg13, Atp8a1, Axin1, B4galt2, Bach1, Bcl3, Bpgm, Brd7, Bzw2, Ca3, Cbfa2t3, Ccl2, Ccl9, Ccn2, Ccni, Cd7, Cd8b1, Cdo1, Cebpd, Cfd, Chchd10, Chil3, Cidec, Ckb, Clca1, Cldn3, Cldn4, Cldnd1, Clec4d, Col1a1, Col7a1, Cops7a, Cp, Cpxm1, Creld2, Ctla2a, Ctse, Cxcl1, Cxcl14, Cxcl5, Cxxc5, Cyp26a1, Cyp2e1, Dap3, Dbi, Dbnl, Dbp, Dcaf12, Ddx21, Ddx6, Dmpk, Dnajb11, Dnajc8, Dynlrb1, Eif4ebp2, Eif4g3, Enpp2, Errfi1, F2r, Fdps, Fgfr2, Fkbp11, Flt1, Fpr1, Fv4, Gadd45g, Galm, Gcsam, Gga1, Ggt5, Gjb2, Gjb6, Gli2, Gna11, Gng12, Gpaa1, Gpd1, Gpx2, Gpx3, Gstm2, Gstm5, Guca2b, Gzmb, H19, Hba-a1, Hbb-b1, Hbb-b2, Hdc, Hip1r, Hmox1, Hopx, Hp, Hsp90aa1, Hsp90b1, Hspa1b, Hspa4l, Hspa5, Icmt, Igf1, Igfbp3, Ighg, Igh-V7183, Igh-VS107, Igk-V28, Igkv4-61, Igkv6-13, Iglv1, Il1b, Il6, Inmt, Isg20, Itgb2, Jchain, Jup, Khdrbs1, Lcn2, Ldlr, Lpl, Lrp2, Ltf, Lyz1, Manf, Mcm5, Mdn1, Med27, Mki67, Mme, Mmp12 (PMID 17251523)
- Mmp11, Mmp7, Mrap, Mrpl30, Mt1, Mt2, Mthfd2, Mtx1, Mup1, Mycl, Nacc2, Napsa, Nfic, Nfix, Nit1, Npl, Npm3, Nr1d2, Nt5c3b, Orm1, Otub1, Ovgp1, P4ha2, Pcgf2, Pdia3, Pdia4, Pdia6, Penk, Pglyrp1, Pgr, Phf7, Pitpnb, Pkm, Pla2g10, Plk4, Ppp2r2b, Prkar1b, Psmd12, Ptbp2, Pten, Ptprk, Rad51, Ramp1, Ramp3, Rars2, Rcan1, Retn, Rgs2, Rpl29, Rrm1, S100a8, S100a9, Saa3, Sash1, Scd1, Sct, Scx, Sdc2, Sec62, Selenbp1, Sema4b, Serpina1a, Serpina1e, Sim1, Slc20a1, Slc25a10, Slc2a3, Slc39a4, Slpi, Smad2, Smad4, Smoc1, Smoc2, Smtn, Snap23, Snrpd3, Socs3, Sox4, Spata6, Spink1, SPRR2A, Sprr2f, Srsf10, Stip1, Sult1d1, Tacstd2, Tax1bp3, Tbl1x, Tcf25, Tfcp2l1, Thrsp, Tmpo, Tmprss2, Tnfaip2, Tpsb2, Tradd, Trnt1, Tspan13, Ttc39b, Tyms-ps, Ubtf, Uhrf1, Vegfd, Wbp1, Wbp11, Wnt4, Xpot, Zbtb16, Zfp275 (PMID 17251523)
- Lif (PMID 17307916)
- S100g (PMID 15509668)

The compound results in decreased expression of mRNA:
- A2m, Abcc3, Adam8, Aldh1a1, Aldh1a3, Aldoc, Amy2a5, Ano9, Aqp5, Arg2, Atp10b, Baz1a, Blnk, Bnipl, C2cd4b, Caln1, Caly, Ca2, Cck, Cdh16, Cdh4, Cers3, Cfb, Cfi, Ch25h, Chst9, Clca1, Cldn6, Clic6, Cntnap2, Col8a1, Crabp1, Crabp2, Ctnnd2, Cx3cl1, Dennd1c, Dennd2d, Dlgap1, Dlx5, Egfl6, Ehf, Ell3, Elovl7, Entpd8, Epb41l4b, Epb41l5, Erbb4, Exo1, Sack1g, Fat2, Fgf9, Fndc1, Foxa2, Fzd10, Gabrp, Gatm, Gclc, Gdf15, Gipc2, Gjb2, Gjb3, Gjb6, Greb1, Grhl3, H1f5, Hmga1, Homer2, Id1, Il17re, Il18r1, Il36a, Kcne3, Klhl14, Klhl31, Klk11, Krt15, Krt17, L2hgdh, Lce3b, Lce3c, Lce3d, Lgi1, Lgr5, Lrrtm1, Lsr, Lypd2, Macc1, Mal, Mal2, Mboat1, Mc4r, Mcub, Meltf, Mia, Mmp7, Mogat1, Mogat2, Msx2, Muc20, Muc4, Mybpc1, Mybpc2, Mycn, Ncmap, Niban1, Noxa1, Npy, Oas1a, Oas1f, Ocln, Ovol1, Padi2, Pgr, Pla2g5, Pla2g7, Plat, Pmaip1, Ppm1h, Ppp1r36, Ppwd1, Prap1, Prodh, Prom1, Ptgds, Ptgs1, Ptgs2, Rab27b, Rassf9, Rnf43, Rundc3b, S100a14, Scx, Sel1l3, Sftpd, Shisa2, Slc14a1, Slc16a6, Slc25a13, Slc26a4, Slc35g1, Slco2a1, Sox9, Sp5, Spc25, Spink8, Sprr1a, Sprr2f, Sprr2g, Sqle, Tfap2c (PMID 22238285)
- Tgtp2, Tmem221, Tmem238, Tmem45b, Tmem54, Tnfrsf12a, Tpd52l1, Upb1, Upk1a, Urah, Wfdc15a, Wfdc15b, Wnt16, Wnt4 (PMID 22238285)
- Bmp2, Bmp5, Calb1, Cdh2, Cdkl1, Clmn, Dsp, Emb, Hmga2, Krt18, Ldb2, Mpzl2, Pof1b, Ppp2r2b, Rhpn2, S100g, Slc44a3, Sox7, Tjp3, Tspan8, Wif1, Wnt7a (PMID 17556502)
- Ccnd1, Ccne1, Cdkl2, Chaf1a, Chaf1b, E2f1, Fen1, Hells, Lig1, Mad2l1, Mcm2, Mcm3, Mcm4, Mcm5, Mcm6, Mki67, Myb, Mybl2, Pcna, Ppp1r1b, Sfn, Tk1 (PMID 16966611)
- Aoc3, B4galt6, Btd, Capn9, Cblif, Cd247, Cox6b1, Fabp5, Foxp3, Frzb, Homer3, Mgat3, Nid1, Pld1, Psmc3ip, Psmd5, Slc25a4, Umps, Zkscan5 (PMID 19693291)
- Atp2a1, Calm2, Gata4, Ly6e, Mmp3, Mylk3, Rbp4, Ryr2, Trpv2 (PMID 27264040)
- Ccl2, Cd14, Cebpb, Cxcl10, Il1b (PMID 21549006)
- Sod2, Sod3 (PMID 16195479)
- Tbx20, Tnni3 (PMID 31566189)
- Agt (PMID 22095930)
- Aicda (PMID 19139166)
- Angptl3 (PMID 22350948)
- C5ar2 (PMID 18615583)
- Cyp2b10 (PMID 11075820)
- Lpl (PMID 17974624)
- Slc24a3 (PMID 19464262)
- Star (PMID 14630719)

The compound results in increased expression of mRNA:
- Aard, Acbd7, Acod1, Acta1, Adamtsl1, Ajap1, Amph, Angptl7, Antxr2, Avpr1a, Batf3, Bdh1, Bdh2, Cacna1d, Cacna2d1, Calb1, Camk1d, Cbs, Ccn2, Cd200, Cd44, Cd83, Cdc42ep3, Chrdl1, Chrdl2, Cited1, Cited4, Clstn2, Coch, Col23a1, Colec12, Cped1, Crybg3, Cwh43, Cxcl12, Cxcl17, Cyp27a1, Dab1, Dleu7, Doc2b, Dpt, Drd4, Dusp26, Edn1, Enpp3, Entrep1, Epha8, Erc2, Fgl2, Fibin, Fst, Fxyd4, Gas6, Gdf5, Gdnf, Gdpd2, Gem, Gfra2, Ggt6, Gldc, Grp, Gsto1, H1f2, H2ac18, H2bc4, Hgf, Hoxa11os, Hrk, Igfbp6, Ihh, Inmt, Jam2, Kcnd2, Kcnd3, Kcnip4, Kctd12, Krt12, Lama2, Lamc3, Lct, Ldb2, Lin7b, Lox, Lrrc36, Lrrn1, Lypd1, Maob, Meig1, Mok, Mt2, Myh6, Nacc2, Nalf1, Ndp, Nppc, Ntng1, Olah, Osr1, Pdgfra, Pdlim3, Plac8, Plcb4, Pllp, Ptgfr, Ptpro, Ramp1, Rassf5, Rgs1, Rgs2, Rit2, Rnf150, Rprm, Rspo3, Rtn1, Serpina1a, Serpina1c, Serpina1d, Serpina1e, Serpinb1a, Sfrp4, Slc13a5, Slc23a1, Slc26a7, Slc2a3, Slc5a11, Slit3, Smoc2, Sntg2, Stmn4, Sult1d1, Svep1, Synm, Tdrd5, Thbs3, Tmem140, Tnnc2, Tnni2, Tppp, Tppp3, Ttc29, Tulp2, Vipr2, Vit, Wfdc1, Zbtb16 (PMID 22238285)
- Birc5, Casp8, Csf3, Fadd, Hras, Hspa1a, Ikbkb, Irak2, Irf1, Jun, Lta, Ly86, Myd88, Nfkb2, Nfkbil1, Nr2c2, Pglyrp1, Rela, Ticam1, Ticam2, Tlr2, Tlr9, Tnfaip3, Tnfrsf1a, Traf6 (PMID 21549006)
- Ccnb1, Dmp1, Fosl1, Il1rl1, Nup54, Orm1, Orm2, Rad51ap1, Scarb1, Zeb2 (PMID 19000923)
- Adora2b, Cdc20, Crlf1, Gpd2, Rpl6, Sf3a1, Tmc4 (PMID 19693291)
- Ccnd1, Ccne1, Cdk2, Cdk4, Fos, Myc, Pcna (PMID 19847363)
- Atp2c2, Cldn23, Slco5a1, Ttr, Tubb2a (PMID 17556502)
- Adra2a, Adrb3, Fabp4, Lep (PMID 15713686)
- Angptl1, Angptl6 (PMID 22350948)
- Cyba, Ncf2 (PMID 16195479)
- Cyp2b10, Cyp2b9 (PMID 7771797)
- Dicer1, Xpo5 (PMID 20852728)
- Inha, Inhba (PMID 22285243)
- Prss28, Prss29 (PMID 15349836)
- Tnfsf11, Wnt4 (PMID 21903720)
- Angpt4 (PMID 22821867)
- Bdnf (PMID 17549730)
- Ccng1 (PMID 15661853)
- Chil3 (PMID 21977998)
- Chrna5 (PMID 19220484)
- Cxcl1 (PMID 21501669)
- Eng (PMID 20431248)
- Fshb (PMID 16675544)
- Hand2 (PMID 30892605)
- Igf1 (PMID 8390853)
- Igfbp3 (PMID 19341330)
- Lif (PMID 23409146)
- Lpar3 (PMID 16815476)
- Msx2 (PMID 17546050)
- Pgr (PMID 27264040)
- Rrm2 (PMID 22403396)
- S100g (PMID 15509668)
- Slc2a1 (PMID 18948400)
- Tac2 (PMID 19627578)
- Wnt11 (PMID 19164167)

The compound results in increased expression of protein:
- Bax, Casp3 (PMID 21882229)
- Ifng, Tnf (PMID 15804489)
- Myc, Rrm2 (PMID 22403396)
- Ncoa1, Ncoa2 (PMID 17556502)
- Prss28, Prss29 (PMID 15349836)
- Tlr2, Tlr9 (PMID 21549006)
- Bdnf (PMID 17549730)
- Cxcl1 (PMID 22157104)
- Il10 (PMID 21856019)
- Pgr (PMID 31566189)

The compound results in decreased expression of protein:
- Il10, Il4, Il6 (PMID 15804489)
- Ccl2, Cxcl10 (PMID 21549006)
- Cd80, Cd86 (PMID 21856019)
- Aicda (PMID 19553525)
- C5ar2 (PMID 18615583)
- Gfap (PMID 23157231)
- Nos1 (PMID 22486171)
- Slc5a8 (PMID 21360409)
- Trpv2 (PMID 27264040)

The compound affects the expression of:
- Acod1, Areg, Igfbp3 (PMID 15178747)
- Hdc, Ihh (PMID 16794005)
- Lif, Ptgs2 (PMID 23407384)

The compound affects the localization of protein:
- Mcm3, Mcm6, Mcm7 (PMID 16966611)
- Bdnf (PMID 17052708)

The compound affects the expression of protein:
- Col3a1, Col6a3 (PMID 20864640)
- Mki67 (PMID 22238285)

The compound results in increased expression of:
- Hif1a, Hoxa10 (PMID 15845616)
- Ihh (PMID 20232216)

The compound results in decreased activity of protein:
- C3 (PMID 18615583)
- Nr1i3 (PMID 11075820)

The compound results in increased phosphorylation of protein:
- Chek1 (PMID 22403396)
- Irs1 (PMID 15604210)

The compound results in increased expression of mRNA alternative form:
- Fst (PMID 22285243)

The compound results in decreased expression of protein alternative form:
- Pgr (PMID 23409146)

The compound results in increased expression of protein alternative form:
- Pgr (PMID 27264040)

The compound results in decreased phosphorylation of protein:
- Prkca (PMID 18615583)

Interactions in context:
- [Estradiol co-treated with the compound] results in increased expression of ACY1 mRNA (PMID 19693291)
- [the compound results in increased activity of PGR protein] which results in increased expression of ADH5 mRNA (PMID 15845616)
- ADIPOQ protein results in increased abundance of the compound (PMID 27181934)
- [Estradiol co-treated with the compound] results in increased expression of ADORA2B mRNA (PMID 19693291)
- AFP protein results in increased susceptibility to the compound (PMID 22720075)
- AKR1C18 protein affects the abundance of the compound (PMID 15471942)
- AKR1C18 protein affects the metabolism of the compound (PMID 15471942)
- AKR1C18 protein results in increased metabolism of the compound (PMID 17122075)
- AKR1D1 protein alternative form results in increased reduction of the compound (PMID 30928400)
- [AKR1D1 protein alternative form results in increased reduction of the compound] which results in increased chemical synthesis of 5-alpha-Dihydroprogesterone (PMID 30928400)
- AKR1D1 protein results in increased reduction of the compound (PMID 30928400)
- the compound inhibits the reaction [Estradiol results in increased phosphorylation of AKT1 protein] (PMID 15845746)
- [the compound results in increased activity of PGR protein] which results in increased expression of ALDH1A1 mRNA (PMID 15845616)
- [the compound co-treated with Estrogens] results in increased expression of ANGPT4 mRNA (PMID 22821867)
- [the compound co-treated with Estrogens] results in increased expression of ANGPTL1 mRNA (PMID 22350948)
- [the compound co-treated with Estrogens] results in decreased expression of ANGPTL3 mRNA (PMID 22350948)
- the compound inhibits the reaction [Estrogens results in decreased expression of ANGPTL4 mRNA] (PMID 22350948)
- [the compound co-treated with Estrogens] results in increased expression of ANGPTL6 mRNA (PMID 22350948)
- APP gene mutant form results in decreased metabolism of the compound metabolite (PMID 17988898)
- the compound inhibits the reaction [APP gene mutant form results in decreased metabolism of the compound metabolite] (PMID 17988898)
- AREG protein results in increased abundance of the compound (PMID 21047912)
- [Estradiol co-treated with the compound co-treated with Corn Oil] results in increased expression of AREG mRNA (PMID 32186404)
- [Estradiol co-treated with the compound] results in increased expression of AREG mRNA (PMID 18556351)
- Estradiol promotes the reaction [the compound inhibits the reaction [perfluorooctanoic acid results in decreased expression of AREG protein]] (PMID 22414604)
- NRG1 protein promotes the reaction [AREG protein results in increased abundance of the compound] (PMID 21047912)
- the compound inhibits the reaction [perfluorooctanoic acid results in decreased expression of AREG protein] (PMID 22414604)
- the compound promotes the reaction [Estradiol inhibits the reaction [perfluorooctanoic acid results in decreased expression of AREG protein]] (PMID 22414604)
- the compound inhibits the reaction [IL4 protein results in increased expression of ARG1 mRNA] (PMID 21977998)
- the compound inhibits the reaction [[Lipopolysaccharides co-treated with IL4 protein] results in increased expression of ARG1 mRNA] (PMID 21977998)
- the compound inhibits the reaction [Lipopolysaccharides results in increased expression of ARG1 mRNA] (PMID 21977998)
- [Estradiol co-treated with the compound] results in increased expression of ASGR1 mRNA (PMID 19693291)
- Mifepristone inhibits the reaction [the compound results in decreased expression of ATP2A1 mRNA] (PMID 27264040)
- NCOA2 protein affects the reaction [the compound results in increased expression of ATP2C2 mRNA] (PMID 17556502)
- CALB1 protein inhibits the reaction [the compound results in increased expression of BAX protein] (PMID 21882229)
- S100G protein inhibits the reaction [the compound results in increased expression of BAX protein] (PMID 21882229)
- the compound inhibits the reaction [VPS54 gene mutant form results in decreased expression of BDNF mRNA] (PMID 17052708)
- [Estradiol co-treated with the compound] results in increased expression of BMF mRNA (PMID 18556351)
- [Estradiol co-treated with the compound co-treated with Corn Oil] results in increased expression of BMP2 mRNA (PMID 32186404)
- NCOA2 protein affects the reaction [the compound results in decreased expression of BMP2 mRNA] (PMID 17556502)
- PGR protein affects the reaction [the compound results in decreased expression of BMP2 mRNA] (PMID 17556502)
- NCOA2 protein affects the reaction [the compound results in decreased expression of BMP5 mRNA] (PMID 17556502)
- PGR protein affects the reaction [the compound results in decreased expression of BMP5 mRNA] (PMID 17556502)
- the compound inhibits the reaction [C3 protein results in increased phosphorylation of PRKCA protein] (PMID 18615583)
- the compound inhibits the reaction [C3 protein results in increased phosphorylation of PRKCZ protein] (PMID 18615583)
- CALB1 protein inhibits the reaction [the compound results in increased expression of CASP3 protein] (PMID 21882229)
- NCOA2 protein affects the reaction [the compound results in decreased expression of CALB1 mRNA] (PMID 17556502)
- [Estradiol co-treated with the compound co-treated with Corn Oil] results in increased expression of CALCA mRNA (PMID 32186404)
- Mifepristone inhibits the reaction [the compound results in decreased expression of CALM2 mRNA] (PMID 27264040, 31566189)
- [Estradiol co-treated with the compound] results in decreased expression of CAPN9 mRNA (PMID 19693291)
- [CCN2 gene mutant form results in increased abundance of the compound] which results in increased expression of CASP3 mRNA (PMID 21868453)
- S100G protein inhibits the reaction [the compound results in increased expression of CASP3 protein] (PMID 21882229)
- [Estradiol co-treated with the compound] results in increased expression of CCK mRNA (PMID 19693291)
- CCN2 gene mutant form results in increased abundance of the compound (PMID 21868453)
- [Estradiol co-treated with the compound] results in increased expression of CCNA2 mRNA (PMID 19693291)
- Lithium Chloride inhibits the reaction [the compound inhibits the reaction [Estradiol results in increased expression of CCNA2 protein]] (PMID 15845746)
- the compound inhibits the reaction [Estradiol results in increased expression of CCNA2 protein] (PMID 15845746)
- [Estradiol co-treated with the compound] results in increased expression of CCNB2 mRNA (PMID 19693291)
- [Estradiol co-treated with the compound] results in increased expression of CCND1 mRNA (PMID 18556351)
- Lithium Chloride inhibits the reaction [the compound inhibits the reaction [Estradiol affects the localization of CCND1 protein]] (PMID 15845746)
- the compound inhibits the reaction [Estradiol affects the localization of CCND1 protein] (PMID 15845746)
- PGR gene mutant form inhibits the reaction [the compound results in increased expression of CCNG1 mRNA] (PMID 15661853)
- [the compound co-treated with Estradiol] results in increased expression of CCNG1 mRNA (PMID 15661853)
- [Estradiol co-treated with the compound] results in increased expression of CD164 mRNA (PMID 18556351)
- [Estradiol co-treated with the compound] results in decreased expression of CD180 mRNA (PMID 19693291)
- [Estradiol co-treated with the compound] results in decreased expression of CD52 mRNA (PMID 19693291)
- NCOA2 protein affects the reaction [the compound results in decreased expression of CDKL1 mRNA] (PMID 17556502)
- the compound inhibits the reaction [Estradiol results in increased expression of CDT1 protein] (PMID 16966611)
- CEBPB protein results in increased susceptibility to the compound (PMID 23097472)
- CGA protein results in increased abundance of the compound (PMID 11213355, 12647776, 27181934)
- lead acetate inhibits the reaction [CGA protein results in increased abundance of the compound] (PMID 11213355, 12647776)
- mono-(2-ethylhexyl)phthalate inhibits the reaction [CGA protein results in increased abundance of the compound] (PMID 27181934, 34768887)
- CGB3 protein affects the abundance of the compound (PMID 23591565)
- CGB3 protein results in increased abundance of the compound (PMID 21177758)
- CGB3 protein results in increased secretion of the compound (PMID 26745512)
- [monobutyl phthalate co-treated with CGB3 protein] results in increased secretion of the compound (PMID 26745512)
- monobutyl phthalate promotes the reaction [CGB3 protein results in increased secretion of the compound] (PMID 26745512)
- RELA affects the reaction [[monobutyl phthalate co-treated with CGB3 protein] results in increased secretion of the compound] (PMID 26745512)
- VIM affects the reaction [[monobutyl phthalate co-treated with CGB3 protein] results in increased secretion of the compound] (PMID 26745512)
- VIM inhibits the reaction [RELA affects the reaction [[monobutyl phthalate co-treated with CGB3 protein] results in increased secretion of the compound]] (PMID 26745512)
- the compound inhibits the reaction [VPS54 gene mutant form results in decreased activity of CHAT protein] (PMID 17052708)
- the compound inhibits the reaction [VPS54 gene mutant form results in decreased expression of CHAT protein] (PMID 17052708)
- the compound inhibits the reaction [VPS54 mutant form results in decreased expression of CHAT protein] (PMID 19693665)
- Mifepristone inhibits the reaction [the compound results in increased phosphorylation of CHEK1 protein] (PMID 22403396)
- the compound promotes the reaction [[IL4 protein co-treated with Lipopolysaccharides] results in increased expression of CHIL3 mRNA] (PMID 21977998)
- the compound promotes the reaction [IL4 protein results in increased expression of CHIL3 mRNA] (PMID 21977998)
- [the compound results in increased activity of PGR protein] which results in increased expression of CITED2 mRNA (PMID 15845616)
- [Estradiol co-treated with the compound] results in increased expression of CKS1B mRNA (PMID 18556351)
- NCOA2 protein affects the reaction [the compound results in increased expression of CLDN23 mRNA] (PMID 17556502)
- NCOA2 protein affects the reaction [the compound results in decreased expression of CLMN mRNA] (PMID 17556502)
- [Estradiol co-treated with the compound] results in decreased expression of COL1A1 mRNA (PMID 19693291)
- COX4I1 protein results in increased abundance of the compound (PMID 21558439)
- CST8 protein affects the susceptibility to the compound (PMID 20811015)
- CTNNB1 protein results in decreased abundance of the compound (PMID 20610534)
- CTNNB1 protein results in increased susceptibility to the compound (PMID 22958837)
- gadolinium chloride inhibits the reaction [the compound promotes the reaction [Halothane results in increased expression of CXCL1 mRNA]] (PMID 22157104)
- gadolinium chloride inhibits the reaction [the compound results in increased expression of CXCL1 mRNA] (PMID 22157104)
- Mifepristone inhibits the reaction [the compound promotes the reaction [Halothane results in increased expression of CXCL1 mRNA]] (PMID 21501669)
- Mifepristone inhibits the reaction [the compound results in increased expression of CXCL1 mRNA] (PMID 22157104)
- the compound promotes the reaction [1-Naphthylisothiocyanate results in increased expression of CXCL1 mRNA] (PMID 22157104)
- the compound promotes the reaction [Dicloxacillin results in increased expression of CXCL1 mRNA] (PMID 22157104)
- the compound promotes the reaction [Halothane results in increased expression of CXCL1 mRNA] (PMID 21501669, 22157104)
- the compound promotes the reaction [Thioacetamide results in increased expression of CXCL1 mRNA] (PMID 22157104)
- U 0126 inhibits the reaction [the compound promotes the reaction [Halothane results in increased expression of CXCL1 mRNA]] (PMID 22157104)
- U 0126 inhibits the reaction [the compound results in increased expression of CXCL1 mRNA] (PMID 22157104)
- [Estradiol co-treated with the compound] results in increased expression of CXCL12 mRNA (PMID 18556351)
- gadolinium chloride inhibits the reaction [[the compound co-treated with Halothane] results in increased expression of CXCL2 mRNA] (PMID 22157104)
- Mifepristone inhibits the reaction [the compound promotes the reaction [Halothane results in increased expression of CXCL2 mRNA]] (PMID 21501669)
- [the compound co-treated with 1-Naphthylisothiocyanate] results in increased expression of CXCL2 mRNA (PMID 22157104)
- [the compound co-treated with Dicloxacillin] results in increased expression of CXCL2 mRNA (PMID 22157104)
- [the compound co-treated with Halothane] results in increased expression of CXCL2 mRNA (PMID 22157104)
- [the compound co-treated with Halothane] results in increased expression of CXCL2 protein (PMID 22157104)
- the compound promotes the reaction [Halothane results in increased expression of CXCL2 mRNA] (PMID 21501669)
- the compound promotes the reaction [Thioacetamide results in increased expression of CXCL2 mRNA] (PMID 22157104)
- U 0126 inhibits the reaction [[the compound co-treated with Halothane] results in increased expression of CXCL2 mRNA] (PMID 22157104)
- the compound promotes the reaction [Budesonide inhibits the reaction [Ozone results in increased expression of CXCL8 protein]] (PMID 28279894)
- [the compound results in increased activity of PGR protein] which results in increased expression of CYP26A1 mRNA (PMID 15845616)
- CYP27A1 protein affects the metabolism of and affects the abundance of the compound (PMID 19671838)
- [Estradiol co-treated with the compound] results in increased expression of CYP2G1 mRNA (PMID 19693291)
- [Estradiol co-treated with the compound] results in increased expression of DCLK1 mRNA (PMID 19693291)
- [the compound co-treated with bazedoxifene] results in increased expression of DEFB1 mRNA (PMID 18367319)
- [the compound co-treated with Estradiol] results in increased expression of DEFB1 mRNA (PMID 18367319)
- [the compound co-treated with Lasofoxifene] results in increased expression of DEFB1 mRNA (PMID 18367319)
- [the compound co-treated with Raloxifene Hydrochloride] results in increased expression of DEFB1 mRNA (PMID 18367319)
- [Estradiol co-treated with the compound] results in decreased expression of DNMBP mRNA (PMID 19693291)
- [Estradiol co-treated with the compound] results in increased expression of DNTTIP1 mRNA (PMID 18556351)
- [Estradiol co-treated with the compound] results in increased expression of DPP7 mRNA (PMID 18556351)
- NCOA2 protein affects the reaction [the compound results in decreased expression of DSP mRNA] (PMID 17556502)
- Estradiol promotes the reaction [the compound inhibits the reaction [perfluorooctanoic acid results in decreased expression of EGFR protein]] (PMID 22414604)
- the compound inhibits the reaction [perfluorooctanoic acid results in decreased expression of EGFR protein] (PMID 22414604)
- the compound promotes the reaction [Estradiol inhibits the reaction [perfluorooctanoic acid results in decreased expression of EGFR protein]] (PMID 22414604)
- Mifepristone inhibits the reaction [the compound inhibits the reaction [bisphenol A results in increased expression of EGR1 mRNA]] (PMID 25461906)
- Mifepristone inhibits the reaction [the compound inhibits the reaction [Estradiol results in increased expression of EGR1 mRNA]] (PMID 25461906)
- the compound inhibits the reaction [bisphenol A results in increased expression of EGR1 mRNA] (PMID 25461906)
- the compound inhibits the reaction [Estradiol results in increased expression of EGR1 mRNA] (PMID 25461906)
- NCOA2 protein affects the reaction [the compound results in decreased expression of EMB mRNA] (PMID 17556502)
- Mifepristone inhibits the reaction [the compound results in increased expression of ENG mRNA] (PMID 20431248)
- ESR1 protein promotes the reaction [[Estradiol co-treated with the compound] results in increased expression of IHH mRNA] (PMID 25210133)
- ESR1 protein promotes the reaction [[Estradiol co-treated with the compound] results in increased expression of LIF mRNA] (PMID 25210133)
- the compound inhibits the reaction [ESR1 protein promotes the reaction [Estradiol results in increased expression of LPL mRNA]] (PMID 17974624)
- ESR2 affects the reaction [[Estradiol co-treated with the compound] results in increased expression of OXT mRNA] (PMID 12834440)

Compound: Progesterone (MeSH D011374)
